L-lysine biosynthesis via DAP pathway in Symbiobacterium thermophilum (strain DSM 24528 / JCM 14929 / IAM 14863 / T)

Class: Amino-acid biosynthesis

Sub-pathway: (S)-tetrahydrodipicolinate from L-aspartate
Step 3 of 4: 4-hydroxy-tetrahydrodipicolinate synthase, gene dapA (STH1549), UniProt Q67P59, EC 4.3.3.7
  L-aspartate 4-semialdehyde + pyruvate = (2S,4S)-4-hydroxy-2,3,4,5-tetrahydrodipicolinate + H2O + H(+) [RHEA:34171]
  Location: Cytoplasm
  Function: Catalyzes the condensation of (S)-aspartate-beta-semialdehyde [(S)-ASA] and pyruvate to 4-hydroxy-tetrahydrodipicolinate (HTPA).
  Evidence for the pathway: by sequence model
Step 4 of 4: 4-hydroxy-tetrahydrodipicolinate reductase, gene dapB (STH1544), UniProt Q67P64, EC 1.17.1.8
  (S)-2,3,4,5-tetrahydrodipicolinate + NAD(+) + H2O = (2S,4S)-4-hydroxy-2,3,4,5-tetrahydrodipicolinate + NADH + H(+) [RHEA:35323]
  (S)-2,3,4,5-tetrahydrodipicolinate + NADP(+) + H2O = (2S,4S)-4-hydroxy-2,3,4,5-tetrahydrodipicolinate + NADPH + H(+) [RHEA:35331]
  Location: Cytoplasm
  Evidence for the pathway: by sequence model
